Organism: Gluconobacter oxydans (strain 621H) (Gluconobacter suboxydans)

Sub-pathway: deamido-NAD(+) from nicotinate D-ribonucleotide
Step 1 of 1: Probable nicotinate-nucleotide adenylyltransferase, gene nadD (GOX1148), UniProt Q5FRT1, EC 2.7.7.18
  nicotinate beta-D-ribonucleotide + ATP + H(+) = deamido-NAD(+) + diphosphate [RHEA:22860]
  Function: Catalyzes the reversible adenylation of nicotinate mononucleotide (NaMN) to nicotinic acid adenine dinucleotide (NaAD).
  Evidence for the pathway: by sequence model

Pathway: NAD(+) biosynthesis (cofactor biosynthesis) in Gluconobacter oxydans (strain 621H) (Gluconobacter suboxydans).
